Pathway figure: Multifactorial pathogenesis of psoriatic disease
Paper: New Frontiers in Psoriatic Disease Research, Part I: Genetics, Environmental Triggers, Immunology, Pathophysiology, and Precision Medicine. Di Yan, et al. J Invest Dermatol. ;141(9):2112-2122.e3. PMC8384663, F1
Possible Homo sapiens genes, matched automatically to the figure's text: KLK6, TNF, CCL20, POR, TNIP1, CARD14, TNFAIP3, IL12RB1, TYK2, STAT4, JAK2, IL23R, RUNX1, FUT8, CTNNAL1

Caption: The development of psoriasis and psoriatic arthritis is influenced by a combination of genetic risk loci (red), many of which are involved in regulation of IL-23 receptor signaling and the NF-kB pathway, imbalances in Treg/T17 immunity (blue), as well as changes in the gut and cutaneous microbiome (yellow). Illustration assistance provided by Heather McDonald, BioSerendipity, LLC, Elkridge, MD.
